Organism: Homo sapiens
Assembly: Heterodimer

Components:
1. ITGB3 (Integrin beta-3, UniProt P05106), 1 copy
2. ITGAV (Integrin alpha-V, UniProt P06756), 1 copy

Reactome: R-HSA-210216
PDB structures: 3ije, 4g1e, 1U8C, 1jv2, 1m1x, 4g1m
ChEMBL targets: CHEMBL1907598
Evidence: physical interaction evidence used in manual assertion (ECO:0000353); intact:EBI-1039821
References: PMID 19693543, PMID 12297042

Complex: Integrin alphav-beta3 complex
Complex Portal accession: CPX-1795
Also called: alphav-beta3 integrin complex; alpha-v/beta-3 integrin complex

Cell adhesion, bi-directional signaling receptor which functions as a link between the extra-cellular matrix and the cytoskeleton. Receptor for vitronectin, cytotactin, fibronectin, fibrinogen, laminin, matrix metalloproteinase-2, osteopontin, osteomodulin, prothrombin, thrombospondin and von Willebrand factor which its binds via the sequence R-G-D in the ligand.

Properties: Heterodimer of an alpha and a beta subunit. The alpha subunit is composed of an heavy and a light chain linked by a disulfide bond. The ligand-binding site forms in a region at the intersection of the integrin alpha-chain beta-propeller and the betaI domain, with the alpha chain being central in determining ligand specificity.

Gene Ontology: integrin-mediated signaling pathway (GO:0007229); cell-matrix adhesion (GO:0007160); wound healing, spreading of epidermal cells (GO:0035313); integrin alphav-beta3 complex (GO:0034683); transmembrane signaling receptor activity (GO:0004888)